a 7-(4,5-dichloro-1H-pyrrol-2-yl)-3,5-dihydroxy-7-oxoheptanoyl-[PltL prolyl-carrier protein] (cpd48896) in ModelSEED biochemistry

formula C25H37Cl2N4O12PR2S, charge 0; SMILES *[NH2+][C@@H](COP(=O)([O-])OCC(C)(C)[C@@H](O)C(=O)NCCC(=O)NCCSC(=O)CC(O)CC(O)CC(=O)c1cc(Cl)c(Cl)[nH]1)C(*)=O

MetaCyc Pyr28-Pre-Pyrrolomycin

Formed in:
- 2 NADPH + 5 H+ + 3 Malonyl-CoA + (4,5-dichloro-1H-pyrrole-2-carbonyl)-[peptidyl-carrier protein] <=> 2 NADP + 3 CoA + 3 CO2 + a 7-(4,5-dichloro-1H-pyrrol-2-yl)-3,5-dihydroxy-7-oxoheptanoyl-[PltL prolyl-carrier protein] (rxn57728)
Consumed in:
- a 7-(4,5-dichloro-1H-pyrrol-2-yl)-3,5-dihydroxy-7-oxoheptanoyl-[PltL prolyl-carrier protein] <=> 2 H2O + ACP + 2-(4,5-dichloro-1H-pyrrole-2-carbonyl)phenol (rxn58007)